RHEA:64212: an N-(fatty acyl)-L-isoleucine + H2O = L-isoleucine + a fatty acid

Left side:
- an N-(fatty acyl)-L-isoleucine [N-(fatty acyl)-L-isoleucine(1−)]: CHEBI:149741; formula C7H11NO3R, charge -1; SMILES *C(=O)N[C@H](C(=O)[O-])[C@@H](C)CC
- H2O [water]: CHEBI:15377; formula H2O, charge 0; SMILES O
Right side:
- L-isoleucine [L-isoleucine zwitterion]: CHEBI:58045; formula C6H13NO2, charge 0; SMILES CC[C@H](C)[C@H]([NH3+])C(=O)[O-]
- a fatty acid [fatty acid anion]: CHEBI:28868; formula CO2R, charge -1; SMILES *C(=O)[O-]
Reaction SMILES (left to right): *C(=O)N[C@H](C(=O)[O-])[C@@H](C)CC.[H]O[H]>>CC[C@H](C)[C@H]([NH3+])C(=O)[O-].*C(=O)[O-]
Status: approved, chemically balanced.
Gene Ontology function: GO:0004046 aminoacylase activity
Specific form of: an N-fatty-acyl-L-alpha-amino acid + H2O = an L-alpha-amino acid + a fatty acid (RHEA:52628)
General form of 1 reaction(s):
- N-(9Z-octadecenoyl)-L-isoleucine + H2O = L-isoleucine + (9Z)-octadecenoate (RHEA:51456)

Literature: PMID:27374330
